# The Fungal Potassium Channel (F-Kch) Family (TC 1.A.88)

Transporter Classification Database family. Class 1: Channels/Pores; subclass 1.A: α-Type Channels.

In the budding yeast Saccharomyces cerevisiae, mating pheromones activate a high-affinity Ca2+ influx system (HACS) that activates calcineurin and is essential for cell survival. Stefan et al. 2013 identified extracellular K+ and a homologous pair of transmembrane proteins, Kch1 and Kch2 (Prm6), as necessary components of the HACS activation mechanism. Expression of Kch1 and especially Kch2 was strongly induced during the response to mating pheromones. When forcibly overexpressed, Kch1 and Kch2 localized to the plasma membrane and activated HACS in a fashion that depended on extracellular K+ but not pheromones. They also promoted growth of trk1 trk2 mutant cells in low K+ environments, suggesting that they promote K+ uptake. Voltage-clamp recordings of protoplasts revealed diminished inward K+ currents in kch1 kch2 double-mutant cells relative to the wild type. Conversely, heterologous expression of kch1 in HEK293T cells caused the appearance of inwardly rectifying K+ currents. Collectively, these findings suggest that Kch1 and Kch2 directly promote K+ influx and that HACS may electrochemically respond to K+ influx in much the same way as the homologous voltage-gated Ca2+ channels in most animal cell types (Stefan et al. 2013).